Organism: Homo sapiens
Source: HGNC, mainclass

Members (5):
1. TFAP2A, TFAP2B, TFAP2C, TFAP2D, TFAP2E

Category: Transcription factor AP-2 family